# toll
Organism: Homo sapiens
Source: Surfaceome, functional category of intercellular communication
Parent category: receptor

Members (11):
1. CD180, TLR1, TLR10, TLR2, TLR3, TLR4, TLR5, TLR6, TLR7, TLR8, TLR9